Reaction: cyclopentanone,NADPH:oxygen oxidoreductase (5-hydroxylating, lactonizing)
KEGG reaction R02554

Equation:
Cyclopentanone + Oxygen + NADPH + H+ <=> 5-Valerolactone + NADP+ + H2O

Compounds:
- H2O (C00001, H2O)
- NADPH (C00005, C21H30N7O17P3)
- NADP+ (C00006, C21H29N7O17P3)
- Oxygen (C00007, O2)
- H+ (C00080, H)
- Cyclopentanone (C00557, C5H8O)
- 5-Valerolactone (C02240, C5H8O2)

Substrate-product pairs:
- NADPH / NADP+ (RC00001)
- Cyclopentanone / 5-Valerolactone (RC00662)

Enzymes:
- cyclopentanone monooxygenase (EC 1.14.13.16)

Cross-references:
- RHEA: 15740
